TMSB15A (Homo sapiens): relations recorded in Comparative Toxicogenomics Database
Pathway Commons computed the links between genes from records about chemicals. Many just mean that two genes share a chemical or a treatment in the cited papers.

TMSB15A has its expression controlled by INS [PMID 28628672]; NOG [PMID 27188386].
TMSB15A is affected by 17beta-estradiol [PMID 17404688, 31614463]; 3-isobutyl-1-methyl-7H-xanthine [PMID 28628672]; Enterolactone [PMID 19167446]; Lasiocarpine [PMID 32234424]; Resveratrol [PMID 19167446]; Selenium [PMID 19244175]; aflatoxin B1 [PMID 20106945, 27153756]; all-trans-retinoic acid [PMID 21934132]; benzo[a]pyrene [PMID 27901495, 32234424]; bisphenol A [PMID 19490990, 28628672, 29275510, 33670352]; butanal [PMID 26079696]; calcitriol [PMID 21592394]; carbamazepine [PMID 25979313]; coumestrol [PMID 19167446]; cyclosporin A [PMID 20106945]; dexamethasone [PMID 28628672]; disodium selenite [PMID 18175754]; dorsomorphin [PMID 27188386]; entinostat [PMID 26272509, 27188386]; ethanol [PMID 23378141]; folic acid [PMID 21867686]; fonofos [PMID 22847954]; indometacin [PMID 28628672]; nickel atom [PMID 25583101]; parathion [PMID 22847954].
TMSB15A is affected by pentanal [PMID 26079696]; phenylmercury acetate [PMID 27188386]; progesterone [PMID 17404688, 21795739]; sarin [PMID 19522546]; silicon dioxide [PMID 25895662]; sodium arsenite [PMID 29301061]; terbufos [PMID 22847954]; tert-butyl hydroperoxide [PMID 15336504]; testosterone [PMID 21592394]; thapsigargin [PMID 22378314]; trichostatin A [PMID 24935251, 26272509, 27188386]; tunicamycin [PMID 22378314, 29453283]; valproic acid [PMID 23179753, 25979313, 29154799]; zoledronic acid [PMID 24714768].